2,3,5-Trichloromaleylacetate (cpd19509) in ModelSEED biochemistry

formula C6HCl3O5, charge -2, mass 260.0; SMILES O=C([O-])/C(Cl)=C(/Cl)C(=O)C(Cl)C(=O)[O-]; InChIKey ADCWUQBAGPEBME-UPHRSURJSA-L

KEGG C18243

Formed in:
- H2O + 2,3,5-Trichlorodienelactone => H+ + 2,3,5-Trichloromaleylacetate (rxn15998, EC 3.1.1.45)
Consumed in:
- 2 NADH + H+ + 2,3,5-Trichloromaleylacetate <=> 2 NAD + Cl- + 2,4-Dichloro-3-oxoadipate (rxn15999, EC 1.3.1.32)
- 2 NADPH + H+ + 2,3,5-Trichloromaleylacetate <=> 2 NADP + Cl- + 2,4-Dichloro-3-oxoadipate (rxn16000, EC 1.3.1.32)